4-ammoniobutanal (Homo sapiens): relations recorded in HumanCyc
Pathway Commons derived these pairs by rule from the database's reactions. Any PMIDs belong to those reactions, and may not test the pair.

4-ammoniobutanal is used to produce gamma-aminobutyric acid zwitterion.